Mycobacterium tuberculosis Upregulates TNFA Expression via TLR2/ERK Signaling and Induces MMP-1 and MMP-9 Production in Human Pleural Mesothelial Cells
Mycobacterium tuberculosis Upregulates TNF-α Expression via TLR2/ERK Signaling and Induces MMP-1 and MMP-9 Production in Human Pleural Mesothelial Cells. Wei-Lin Chen, et al. PLoS One. 2015;10(9):e0137979. PMC4569295, F7

MTBRa induces TNF-α expression in human pleural mesothelial cells through activation of TLR2/ERK signaling pathway, and increases MMP-1 and MMP-9 production (see text for further explanation). MTBRa, heat-killed M. tuberculosis H37Ra; TLR, toll-like receptor; ERK, extracellular-signal-regulated kinase; TNF, tumor necrosis factor; MMP, matrix metalloproteinase; Ⓟ, phosphorylate

Possible Homo sapiens genes, matched automatically to the figure's text: MMP9, MAPK1, TNF, TLR2, MAPK3, MMP1
